Organism: Homo sapiens
Source: iPTMnet

Substrates (phosphorylation sites) (1):
- GSK3B (glycogen synthase kinase 3 beta): S9 (SIGNOR); PMID 16914735

Enzyme: MAP4K5 (mitogen-activated protein kinase kinase kinase kinase 5)
